# ZBTB32 (zinc finger and BTB domain containing 32)

Organism: Homo sapiens
Source: CollecTRI2
Regulator class: DNA-binding transcription factor
Content: signed links from curated resources and from text mining of abstracts (ExTRI2); counts in brackets are statements of an increase or a decrease

Activated targets (5):
- BGLAP (bone gamma-carboxyglutamate protein): ExTRI2, GEREDB (2 up, 0 down); PMID 17171645
- FUT7 (fucosyltransferase 7): ExTRI2; PMID 17075044
- PTPRC (protein tyrosine phosphatase receptor type C): ExTRI2; PMID 22884151
- RUNX2 (RUNX family transcription factor 2): ExTRI2, GEREDB (2 up, 0 down); PMID 17171645
- SCARB1 (scavenger receptor class B member 1): ExTRI2; PMID 34337361

Repressed targets (12):
- AR (androgen receptor): ExTRI2 (0 up, 2 down); PMID 23634227, 20147518
- AURKC (aurora kinase C): ExTRI2; PMID 11279021, 23634227
- CIITA (class II major histocompatibility complex transactivator): ExTRI2 (0 up, 5 down); PMID 22851713
- GATA1 (GATA binding protein 1): ExTRI2; PMID 23634227
- GATA3 (GATA binding protein 3): ExTRI2 (0 up, 3 down); PMID 28258171, 15261525, 22851713, 15632058
- ICOS (inducible T cell costimulator): ExTRI2 (0 up, 4 down); PMID 22884151
- IFNG (interferon gamma): ExTRI2 (0 up, 2 down); PMID 22884151
- IL12B (interleukin 12B): ExTRI2; PMID 15632058
- IL13 (interleukin 13): ExTRI2; PMID 12932361
- IL4 (interleukin 4): ExTRI2 (1 up, 2 down); PMID 12932361, 22884151
- MYC (MYC proto-oncogene, bHLH transcription factor): ExTRI2, NTNU Curated (0 up, 2 down); PMID 20147518
- QRSL1 (glutaminyl-tRNA amidotransferase subunit QRSL1): ExTRI2; PMID 21470916

Targets with no sign in the literature, given a negative sign by the database's default rules (4):
- CD27 (CD27 molecule): ExTRI2; PMID 28827827
- FANCC (FA complementation group C): ExTRI2; PMID 10572087
- GC (GC vitamin D binding protein): ExTRI2; PMID 34337361
- EOMES (eomesodermin): ExTRI2; PMID 28827827
